Organism: Haloarcula marismortui (strain ATCC 43049 / DSM 3752 / JCM 8966 / VKM B-1809) (Halobacterium marismortui)

Sub-pathway: heme O from protoheme
Step 1 of 1: Protoheme IX farnesyltransferase, gene ctaB (rrnAC0044), UniProt Q5V5S6, EC 2.5.1.141
  heme b + (2E,6E)-farnesyl diphosphate + H2O = Fe(II)-heme o + diphosphate [RHEA:28070]
  Location: Cell membrane; Multi-pass membrane protein
  Function: Converts heme B (protoheme IX) to heme O by substitution of the vinyl group on carbon 2 of heme B porphyrin ring with a hydroxyethyl farnesyl side group.

Pathway: heme O biosynthesis (porphyrin-containing compound metabolism) in Haloarcula marismortui (strain ATCC 43049 / DSM 3752 / JCM 8966 / VKM B-1809) (Halobacterium marismortui).
